Compound: Acarbose
KEGG compound C06802

## Properties
Formula: C25H43NO18
Exact mass: 645.2480
Mol weight: 645.60

## Reactions
ATP + Acarbose <=> ADP + Acarbose 7IV-phosphate (R11184, EC 2.7.1.187)
Acarbose 7IV-phosphate <=> Acarbose (R11305)

## Pathways
Acarbose and validamycin biosynthesis (map00525)
Metabolic pathways (map01100)
Biosynthesis of secondary metabolites (map01110)

## Modules
Acarbose biosynthesis, sedoheptulopyranose-7P => acarbose (M00814)

## Classification
Secondary metabolites in pathway maps [br08011.html] > Biosynthetic pathways and modules of secondary metabolites

## Comment
Same as: D00216

## Cross-references
CAS: 56180-94-0
PubChem: 9021
ChEBI: 2376
KNApSAcK: C00016021
PDB-CCD: ACR[PDBj] QPS[PDBj]
J-GLOBAL: J33.395F
